TRGV4
Organism: Homo sapiens
Identifier: A0A0C4DH28
Protein name: T cell receptor gamma variable 4

Regulation collected from pathway and interaction resources:
FOXP3 (Forkhead box protein P3) regulates transcription of TRGV4 [HTRIdb; PMID 20554955]

Intercellular roles and location: extracellular, plasma membrane, receptor